Caption: Schematic model of wedelolactone-mediated antiviral and hepatoprotective mechanisms in hepatitis B virus (HBV)-infected hepatocytes. Graphical summary illustrating the multi-pathway effects of wedelolactone on HBV replication, inflammatory cytokine production, NF-κB/IκB signaling, and antioxidant pathways (Nrf2/Keap1/HO-1 axis), culminating in hepatoprotection. The diagram was constructed based on experimental findings across Figure 1 and Figures 3-6
Paper: Wedelolactone Inhibits Hepatitis B Virus Replication by Modulating NF-κB and Nrf2/HO-1 Signaling: An in-vitro Huh7 1.3-mer HBV Plasmid Model. Bin Wang, et al. Iran J Pharm Res. 2026;25(1). PMC13181440, F7
Pathway figure: Wedelolactone Inhibits Hepatitis B Virus Replication by Modulating NFKB and Nrf2/HO-1 Signaling: An in-vitro Huh7 1.3-mer HBV Plasmid Model
